coniferyl alcohol 9-methyl ester biosynthesis

Organisms with evidence: Linum nodiflorum, Linum flavum
Source: MetaCyc

Identifier: PWY-7643
Pathway class: Phenylpropanoid Derivative Biosynthesis
Linked pathways: coniferyl alcohol -> phenylpropanoid biosynthesis
Expected taxonomic range: Viridiplantae
Expected taxonomic range: Viridiplantae

Steps:
1. S-adenosyl-L-methionine + coniferyl alcohol => coniferyl alcohol 9-methyl ester + S-adenosyl-L-homocysteine + H+ (EC 2.1.1.-; RXN-16476)
   enzyme: coniferyl alcohol 9-O-methyltransferase [Linum nodiflorum], encoded by CA9OMT (A6XNE6); inhibited by Cu2+, Co2+, Fe2+, Zn2+
   enzyme: coniferyl alcohol 9-O-methyltransferase [Linum flavum], encoded by CA9OMT (A6XNE5); inhibited by Co2+, Zn2+, Cu2+, Fe2+

Genes (1): CA9OMT
